Pathway figure: Short osmotic stress model
Paper: Linking the signaling cascades and dynamic regulatory networks controlling stress responses. Anthony Gitter, et al. Genome Res. 2013 Feb;23(2):365-376. PMC3561877, Figure 2
Text mining of the figure suggests these Homo sapiens genes: VANGL2, CHAT, SMARCA1, TERF2IP, COL4A5, ERF, SWI5, SAFB, HMBOX1, AGTR2, EGLN2

Caption: Short osmotic stress model. (A) The regulatory part of the model contains 10 paths in the short time-series data, where each path represents a collection of gene expression profiles. The x-axis displays the time points at which gene expression is measured. The y-axis shows log2 fold change in expression. The nodes following a bifurcation event are annotated with the TFs that are predicted to control the split, providing temporal resolution to the static protein–DNA interaction data. TFs are only shown the first time they are active along a regulatory path. (B) This subset of the oriented interaction network contains three types of nodes: upstream proteins given as sources (red), predicted signaling proteins (blue), and active TFs from DREM (green). The blue nodes consist of all proteins that appear in at least 1% of high-scoring paths and are not sources or targets. Dashed edges are protein–DNA interactions, and solid edges are oriented PPIs. (C) An enlarged view of a subsection of the interaction network identified shows that the core transcriptional unit of the HOG pathway was recovered. These TFs were inferred in the regulatory component of the model, and the network displays SDREM's explanation of how they are activated.
